Pathway figure: The BDNF-CREB cascade in the ventral tegmental area (VTA) – nucleus accumbens (NAc) pathway
Paper: Cyclic AMP response element binding protein and brain-derived neurotrophic factor: Molecules that modulate our mood?. A Nair, et al. J Biosci. 2006 Sep;31(3):423-424. PMC4820646, F4
Possible Homo sapiens genes, matched automatically to the figure's text: CREB3L4, CREB3, ATF1, MAPK9, CREB3L2, MAPK10, MAPK13, MAPK11, MAPK8, CREB3L3, CREB3L1, MAPK12, CREM, CREB1, BDNF, ATF2, CREB5, MAPK3, NLRP1, MAPK14, MAPK1

Caption: The role of the BDNF-CREB cascade in the ventral tegmental area (VTA) – nucleus accumbens (NAc) pathway. Enhanced BDNF-CREB signalling in the NAc in animal models of stress and depression is associated with increased dynorphin expression. Dynorphin, through a feedback inhibitory loop, activates κ opioid receptors on VTA neurons and results in an inhibitory effect on the dopaminergic neurons projecting from the VTA to the NAc. Decreased activation of the VTA-NAc pathway is associated with the pro-depressive effects induced by overexpression of CREB-BDNF in this circuit.
